Text mining of the figure suggests these Homo sapiens genes: SIK2, CRTC2, TAF4

Caption: Opposing effects of glucagon and insulin on the cyclic AMP-responsive element (CRE)-binding protein (CREB) pathway. a | Glucagon stimulates the protein kinase A (PKA)-mediated phosphorylation of CREB at Ser133. PKA also stimulates cAMP-regulated transcriptional co-activator 2 (CRTC2) activity via the phosphorylation and inhibition of salt-inducible kinase 2 (SIK2), leading to the dephosphorylation of CRTC2. Dephosphorylated CRTC2 translocates to the nucleus, where it binds to CREB and promotes the recruitment of TBP-associated factor 4 (TAF4) and CREB-binding protein (CBP) and its paralogue p300. Nuclear CRTC2 is transiently stabilized by CBP/p300-mediated acetylation (Ac) at Lys628. b | Insulin signalling stimulates AKT, which phosphorylates and activates SIK2. Active SIK2 disrupts the CRTC2–CBP/p300 interaction by phosphorylating CBP/p300 at Ser89, leading to the deacetylation and ubiquitin (Ub)-dependent degradation of CRTC2. SIK2 also promotes the cytoplasmic translocation of CRTC2 through phosphorylation at Ser171.
Paper: CREB and the CRTC co-activators: sensors for hormonal and metabolic signals. Judith Y. Altarejos, et al. Nat Rev Mol Cell Biol. ;12(3):141-151. PMC4324555, F5
Pathway figure: CREB and the CRTC co-activators: sensors for hormonal and metabolic signals
